Chronic idiopathic intestinal pseudo-obstruction
KEGG disease H01276
Also called: CIIP
Category: Digestive system disease

Chronic idiopathic intestinal pseudo-obstruction (CIIP) is a rare, often fatal syndrome, caused by a heterogeneous group of enteric neuromuscular diseases that result in a severe abnormality of gastrointestinal motility. The typical clinical manifestation is characterized by recurrent episodes of abdominal pain, abdominal distension, and inability to defecate. CIIP is one of the most important causes of chronic intestinal failure both in pediatric and adult cases, since affected individuals are often unable to maintain normal body weight and/or normal oral nutrition. CIIP is generally sporadic, but familial forms have also been described. It has been reported that flamin A is mutated in X-linked chronic idiopathic intestinal pseudo-obstruction.

## Genes
* FLNA (filamin A)

## Pathways
* MAPK signaling pathway (hsa04010)
* Focal adhesion (hsa04510)
* Integrin signaling (hsa04518)

## Networks
* Integrin signaling (nt06548)

## Classification
* Human diseases in ICD-11 classification > 13 Diseases of the digestive system > Diseases of small intestine > DA90  Nonstructural developmental anomalies of small intestine
* Pathway-based classification of diseases > Cellular process > nt06548  Integrin signaling

## Cross-references
* ICD-11: DA90.2
* MeSH: D007418
* OMIM: 300048

## References
* Antonucci A et al. Chronic intestinal pseudo-obstruction. World J Gastroenterol 14:2953-61 (2008) doi:10.3748/wjg.14.2953
* Gargiulo A et al. Filamin A is mutated in X-linked chronic idiopathic intestinal pseudo-obstruction with central nervous system involvement. Am J Hum Genet 80:751-8 (2007) PMID:17357080 [gene]
